Reaction: Acyl-CoA + 1-(1-Alkenyl)-sn-glycero-3-phosphocholine <-> Coenzyme A + Plasmenylcholine (SABIO-RK)